Organism: Mus musculus
Specific function: Homophilic transmembrane adhesion molecule involved in various processes such as inflammation, cell death, axonal growth, cell chemotaxis and angiogenesis (PubMed:19557008, PubMed:24347169, PubMed:24917672, PubMed:31526566, PubMed:33472215). Promotes cell adhesion by mediating homophilic interactions via its extracellular N-terminal adhesion motif (N-NAM) (PubMed:24917672, PubMed:30510259). Involved in the progression of the inflammatory stress by promoting cell-to-cell interactions between immune cells and endothelial cells (PubMed:24917672, PubMed:30510259). Involved in leukocyte migration during inflammation by promoting transendothelial migration of macrophages via homotypic binding (PubMed:24917672). Promotes the migration of monocytes across the brain endothelium to central nervous system inflammatory lesions (By similarity). Acts as a regulator of Toll-like receptor 4 (TLR4) signaling triggered by lipopolysaccharide (LPS) during systemic inflammation; directly binds LPS (PubMed:25860173). Acts as a mediator of both programmed and necrotic cell death (PubMed:19557008, PubMed:33472215). Plays a key role in the induction of plasma membrane rupture during programmed and necrotic cell death: oligomerizes in response to death stimuli to mediate plasma membrane rupture (cytolysis), leading to release intracellular molecules named damage-associated molecular patterns (DAMPs) that propagate the inflammatory response (PubMed:33472215). Plays a role in nerve regeneration by promoting maturation of Schwann cells (PubMed:31526566). Acts as a regulator of angiogenesis (PubMed:25766274, PubMed:30354207). Promotes the formation of new vessels by mediating the interaction between capillary pericyte cells and endothelial cells (PubMed:25766274, PubMed:30354207). Also mediates vascular functions in penile tissue as well as vascular formation (PubMed:24979788). Promotes osteoclasts development by enhancing the survival of prefusion osteoclasts (PubMed:30700695). Also involved in striated muscle growth and differentiation (PubMed:31091274). Also involved in cell senescence in a p53/TP53 manner, possibly by acting as an indirect regulator of p53/TP53 mRNA translation (PubMed:23690620, PubMed:29073078).Secreted form generated by cleavage, which has chemotactic activity (PubMed:23142597). Acts as an anti-inflammatory mediator by promoting monocyte recruitment, thereby ameliorating atherosclerosis (PubMed:32883094).
Domains: Ninjurin (PF04923)

## Associated metabolites
Lipopolysaccharide

## Gene Ontology
Biological process: cell adhesion; tissue regeneration; positive regulation of cell-matrix adhesion; hyaloid vascular plexus regression
Cellular component: integral to membrane

## References
PMID 21183079, PMID 9465296, PMID 19557008, PMID 23142597, PMID 23690620, PMID 24347169, PMID 24917672, PMID 24979788, PMID 25860173, PMID 25766274, PMID 26677008, PMID 28067406, PMID 27815839, PMID 29073078, PMID 30354207, PMID 31526566, PMID 30700695, PMID 31091274, PMID 32883094, PMID 33472215

Protein: Ninjurin-1 (gene NINJ1, UniProt O70131, HMDBP13736); also called Nerve injury-induced protein 1